Pathway figure: Adaptive feedback signaling in BRAF V600E-mutated mCRC
Paper: BRAF-Mutated Colorectal Cancer: Clinical and Molecular Insights. Francesco Caputo, et al. Int J Mol Sci. 2019 Nov;20(21):5369. PMC6861966, Figure 2

Caption: Adaptive feedback signaling in BRAF V600E-mutated mCRC. (A) In BRAF V600E-mutated mCRC, activated BRAF V600E monomer activates the MAPK pathway (MEK and ERK), leading to cell growth. Activated ERK suppresses the upstream activation of MAPK pathway through negative feedback on TRK, such as EGFR. (B) BRAF inhibitors (iBRAF) lead to transient inhibition of MAPK pathway and loss of ERK-dependent negative feedback on RTK, resulting in paradoxical activation of MAPK pathway.
